Enzyme: KRAS (KRas proto-oncogene, GTPase)
Species: Homo sapiens
Database: iPTMnet

Substrates (phosphorylation sites) (1):
- MAP3K1 (mitogen-activated protein kinase kinase kinase 1): S67 (SIGNOR); PMID 12228228, 8649450
